MNXR206878: reaction in the MetaNetX namespace

Reaction: diglyceride + Sm (D18:1/17:0), Sphingomyelin = N-acylsphingosine + Phosphatidylcholine
Not balanced or not checked.
Compounds:
- diglyceride (MNXM1560580; vmhM:dag_hs), C47H68O5, charge 0, SMILES CCC=CCC=CCC=CCC=CCC=CCC=CCCC(=O)OCC(CO)OC(=O)CCC=CCC=CCC=CCC=CCC=CCC=CCC
- Sm (D18:1/17:0), Sphingomyelin (MNXM1560750; vmhM:sphmyln18117_hs), C40H82N2O6P, charge 1, SMILES CCCCCCCCCCCCCC=CC(O)C(COP(=O)(O)OCC[N+](C)(C)C)N=C(O)CCCCCCCCCCCCCCCC
- N-acylsphingosine (MNXM1563937; vmhM:crm_hs), C19H36NO3*, charge 0, SMILES [*]C(=O)N[C@@H](CO)[C@H](O)/C=C/CCCCCCCCCCCCC
- Phosphatidylcholine (MNXM1564056; vmhM:pchol_hs), C10H18NO8P*2, charge 0, SMILES [*]C(=O)OCC(COP(=O)([O-])OCC[N+](C)(C)C)OC([*])=O

The same reaction in each source database:
- VMH SMS5: Phosphatidylcholine + N-acylsphingosine => diglyceride + Sm (D18:1/17:0), Sphingomyelin
